GMP biosynthesis in Baumannia cicadellinicola subsp. Homalodisca coagulata

Class: Purine metabolism

Sub-pathway: GMP from XMP (L-Gln route)
Step 1 of 1: GMP synthase [glutamine-hydrolyzing], gene guaA (BCI_0650), UniProt Q1LSJ1, EC 6.3.5.2
  XMP + L-glutamine + ATP + H2O = GMP + L-glutamate + AMP + diphosphate + 2 H(+) [RHEA:11680]
  Function: Catalyzes the synthesis of GMP from XMP.
  Evidence for the pathway: by sequence model
